Ercc8: innate immunity interactions
Curated in InnateDB. Organism: Mus musculus.

Atf4 interacts with Ercc8 (physical association). pull down, PMID 20211142
Sox17 interacts with Ercc8 (physical association). pull down, PMID 20211142
Ssbp4 interacts with Ercc8 (physical association). pull down, PMID 20211142